Organism: Cytospora mali (Apple Valsa canker fungus) (Valsa mali)

Member: Non-canonical non-ribosomal peptide synthetase SDG1, gene SDG1, UniProt A0A194VQN7, EC 1.2.1.-
  Cofactors: pantetheine 4'-phosphate
  Function: Non-canonical non-ribosomal peptide synthetase; part of the SMGC4 gene cluster that mediates the biosynthesis of SDP1, a cyclo-dipeptide that induces cell death in apple stem tissue cultures, and suppresses the production of lignin, while it has no effect on apple leaves (PubMed:40241567). SPD1 treatment inhibits apple chloroplast activity and auxin responses (PubMed:40241567). SGD1 contributes to the development of pycnidia (PubMed:40241567).
  Evidence for the pathway: experimental (PMID:40241567)
Member: Highly reducing polyketide synthase VmS6, gene VmS6, UniProt A0A194VR61, EC 2.3.1.-
  Cofactors: pantetheine 4'-phosphate
  Function: Highly reducing polyketide synthase; part of the SMGC4 gene cluster that mediates the biosynthesis of SDP1, a cyclo-dipeptide that induces cell death in apple stem tissue cultures, and suppresses the production of lignin, while it has no effect on apple leaves (PubMed:40241567). SPD1 treatment inhibits apple chloroplast activity and auxin responses (PubMed:40241567).
  Evidence for the pathway: experimental (PMID:40241567)
Member: SDP1 cyclo-dipeptide biosynthesis cluster protein VmS7, gene VmS7, UniProt A0A194VQ39
  Location: Membrane; Multi-pass membrane protein
  Function: SAT4 family protein; part of the SMGC4 gene cluster that mediates the biosynthesis of SDP1, a cyclo-dipeptide that induces cell death in apple stem tissue cultures, and suppresses the production of lignin, while it has no effect on apple leaves (PubMed:40241567). SPD1 treatment inhibits apple chloroplast activity and auxin responses (PubMed:40241567).
  Evidence for the pathway: experimental (PMID:40241567)
Member: MFS-type transporter VmS9, gene VmS9, UniProt A0A194VQT0
  Location: Cell membrane; Multi-pass membrane protein
  Function: MFS-type tansporter; part of the SMGC4 gene cluster that mediates the biosynthesis of SDP1, a cyclo-dipeptide that induces cell death in apple stem tissue cultures, and suppresses the production of lignin, while it has no effect on apple leaves (PubMed:40241567). SPD1 treatment inhibits apple chloroplast activity and auxin responses (PubMed:40241567). VmS9 is involved in the secretion of SDP1 (PubMed:40241567). It plays also a self-protection role since SPD1 accumulation inside the fungus has a negative effect on fungal growth (PubMed:40241567).
  Evidence for the pathway: experimental (PMID:40241567)

Pathway: Mycotoxin biosynthesis in Cytospora mali (Apple Valsa canker fungus) (Valsa mali).
